Pathway figure: Biosynthesis and Structure-Activity Relationships of the Lipid A Family of Glycolipids
Paper: Biosynthesis and Structure-Activity Relationships of the Lipid A Family of Glycolipids. Xirui Xiao, et al. Curr Opin Chem Biol. ;40:127-137. PMC5696077, F3
Candidate Homo sapiens genes, from OCR of the figure and alias matching: IFNAR2, IFNAR1, TIRAP, MYD88, NLRP3, STAT1, IRF3

Caption: Extracellular LPS is recognized by TLR4/MD2 complex, and triggers MyD88- and TRIF-dependent signaling cascades. MyD88- and TRIF- signaling contribute to the transcriptional upregulation of pro-inflammatory cytokines (purple and blue rhombi) and Type I IFN (grey diamond), respectively. Secreted type I IFN binds the IFNAR1/IFNAR2 receptor and leads to the activation of JAK/STAT pathway. Both type I IFN signaling through JAK/STAT pathway, and LPS signaling through TRIF and MyD88 contribute to the expression of pro-caspase 11 (red triangle). Pro-caspase-11 directly binds cytosolic LPS through its CARD domain. Upon LPS binding, pro-caspase-11 oligomerizes to trigger its activation through proximity induced proteolytic cleavage. The activated caspase 11 results in cell pyroptosis and also NLRP3 inflammasome activation to trigger IL-1β and IL-18 release. Abbreviations: TLR, toll-like receptors; MD, myeloid differentiation; LPS, lipopolysaccharide; MyD88, adaptor molecules myeloid differentiation primary response 88; TIRAP, toll-interleukin 1 receptor domain containing adaptor protein;TRIF, toll/ IL-1 receptor homology (TIR)-domain-containing adapter-inducing interferon-β; NF-κB, nuclear factor- κB; TRAM, TRIF- related adaptor molecule; IRF, interferon regulatory factor; IFN, interferon; IL, interleukin; IFNAR, interferon-α/β receptor; STAT, signal transducer and activator of transcription; AP, activator protein; NLRP3, nucleotide-binding oligomerization domain, leucine rich repeat and pyrin domain-contain protein 3; ASC, apotosis-associated speck-like protein containing CARD; JAK/STAT, janus kinase/signal transducers and activators of transcription.
